klf7b (ZFIN:ZDB-GENE-041014-171)
Organism: Danio rerio
Type: Gene Ontology causal activity model

Annotated activities:
- klf7b has cis-regulatory region sequence-specific DNA binding [direct assay: PMID 20123021]
- klf7b acts causally upstream of or within optic nerve formation [direct assay: PMID 20123021]